MAFB: pathway-derived functional interactions
Reactome functional interaction network. Organism: Homo sapiens.

MAFB is acted on by [expression control] CTBP2, SUZ12.
MAFB is functionally linked, without direction, to [same complex, shared input] ASH2L, DPY30, EGR2, H3-3A, H3C1, H3C15, H4C1, HOXB1, JUN, KDM6A, KMT2C, KMT2D, NCOA6, PAGR1, PAXIP1, PBX1, PKNOX1, POLR2A, POLR2B, POLR2C, POLR2D, POLR2E, POLR2F, POLR2G, POLR2H, POLR2I, POLR2J, POLR2K, POLR2L, RBBP5, WDR5.
MAFB is functionally linked, without direction, to [same complex] CTCF.